Organism: Neisseria pharyngis

Sub-pathway: AMP from ADP
Step 1 of 1: Adenylate kinase, gene adk, UniProt Q59628, EC 2.7.4.3
  AMP + ATP = 2 ADP [RHEA:12973]
  Location: Cytoplasm
  Evidence for the pathway: by sequence model

Pathway: AMP biosynthesis via salvage pathway (purine metabolism) in Neisseria pharyngis.
